Organism: Corynebacterium urealyticum (strain ATCC 43042 / DSM 7109)

Sub-pathway: isopentenyl diphosphate from 1-deoxy-D-xylulose 5-phosphate
Step 4 of 6: 2-C-methyl-D-erythritol 2,4-cyclodiphosphate synthase, gene ispF (cu1674), UniProt B1VIQ0, EC 4.6.1.12
  4-CDP-2-C-methyl-D-erythritol 2-phosphate = 2-C-methyl-D-erythritol 2,4-cyclic diphosphate + CMP [RHEA:23864]
  Cofactors: a divalent metal cation
  Evidence for the pathway: by sequence model
Step 5 of 6: 4-hydroxy-3-methylbut-2-en-1-yl diphosphate synthase (flavodoxin), gene ispG (cu0833), UniProt B1VGA4, EC 1.17.7.3
  (2E)-4-hydroxy-3-methylbut-2-enyl diphosphate + oxidized [flavodoxin] + H2O + 2 H(+) = 2-C-methyl-D-erythritol 2,4-cyclic diphosphate + reduced [flavodoxin] [RHEA:43604]
  Cofactors: [4Fe-4S] cluster
  Function: Converts 2C-methyl-D-erythritol 2,4-cyclodiphosphate (ME-2,4cPP) into 1-hydroxy-2-methyl-2-(E)-butenyl 4-diphosphate.
  Evidence for the pathway: by sequence model

Pathway: isopentenyl diphosphate biosynthesis via DXP pathway (isoprenoid biosynthesis) in Corynebacterium urealyticum (strain ATCC 43042 / DSM 7109).
